Crosstalk between YAP/TAZ and Notch signaling
Crosstalk between YAP/TAZ and Notch signaling. Antonio Totaro, et al. Trends Cell Biol. ;28(7):560-573. PMC6992418, F1

(A) Schematic representation of YAP and TAZ (YAP/TAZ) regulatory inputs and biological functions. The Hippo pathway and mechanical cues are the two main pillars conveying a heterogeneous set of signals for YAP/TAZ regulation. Polarity and cell crowding can inhibit YAP/TAZ through the activation of the Hippo pathway, while mechanical features promoting a proficient F-actin cytoskeleton sustain YAP/TAZ activity. Additionally, Hippo signaling and F-actin cytoskeleton can negatively affect each other []. Activated YAP/TAZ enter the nucleus, where they regulate genetic programs required for fundamental cellular behavior (proliferation, survival, stem cell’s fate and plasticity) and biological processes (organ growth, tissue regeneration, tumorigenesis). (B) Notch signaling cascade. The Notch pathway is activated by the engagement of a receptor (blue) on the signal-receiving cell with the ligand (green) on the neighboring signal-sending cell. This transinteraction triggers two sequential proteolytic cleavages of the Notch receptor mediated by ADAM proteases (S2 cleavage) and gamma-secretase (γ-secretase) (S3 cleavage), leading to the release of the Notch intracellular domain (NICD) fragment. NICD then translocates to the nucleus, where it activates the transcription of Notch target genes together with the transcription factor RBPJ (yellow) and the nuclear effector Mastermind-like (MAML, purple). On the contrary, the interaction between ligands and receptors on the surface of the same cell results in cis inhibition of Notch signals.
